Olfr127 (MGI:MGI:2177510)
Organism: Mus musculus
Type: Gene Ontology causal activity model

Annotated activities:
- Or14j6 acts causally upstream of or within sensory perception of smell [PMID 14611657]
- Or14j6 acts causally upstream of or within G protein-coupled receptor signaling pathway [PMID 14611657]
- Or14j6 has olfactory receptor activity [PMID 14611657]
Other statements:
- Or14j6 (located in membrane) [PMID 14611657]